ERF2 (SGD:S000004236)
GO-CAM causal activity model. Organism: Saccharomyces cerevisiae S288C.

Annotated activities:
- ERF2 acts in protein targeting to membrane [PMID 10490616]
- ERF2 acts in protein palmitoylation [PMID 12193598]
- ERF2 has palmitoyltransferase activity [PMID 12193598]
- ERF2 has zinc ion binding [PMID 30358795]
Other statements:
- ERF2 (located in endoplasmic reticulum membrane) [PMID 10490616]
- ERF2 (part of endoplasmic reticulum palmitoyltransferase complex) [PMID 12193598]